Pathway: UDP-N-acetyl-alpha-D-glucosamine biosynthesis
Organism: Homo sapiens (Human)

Class: Nucleotide-sugar biosynthesis

Sub-pathway: N-acetyl-alpha-D-glucosamine 1-phosphate from alpha-D-glucosamine 6-phosphate (route I)
Step 1 of 2: Glucosamine 6-phosphate N-acetyltransferase, gene GNPNAT1, UniProt Q96EK6, EC 2.3.1.4
  D-glucosamine 6-phosphate + acetyl-CoA = N-acetyl-D-glucosamine 6-phosphate + CoA + H(+) [RHEA:10292] PMID:18601654, PMID:18675810
  Location: Golgi apparatus membrane; Peripheral membrane protein. Endosome membrane; Peripheral membrane protein
Step 2 of 2: Phosphoacetylglucosamine mutase, gene PGM3, UniProt O95394, EC 5.4.2.3
  N-acetyl-alpha-D-glucosamine 1-phosphate = N-acetyl-D-glucosamine 6-phosphate [RHEA:23804] PMID:24589341, PMID:24698316, PMID:24931394
  Cofactors: Mg(2+)
  Evidence for the pathway: curator inference (PMID:24589341, PMID:24698316, PMID:24931394)

Sub-pathway: UDP-N-acetyl-alpha-D-glucosamine from N-acetyl-alpha-D-glucosamine 1-phosphate
Step 1 of 1: UDP-N-acetylhexosamine pyrophosphorylase, gene UAP1, UniProt Q16222, EC 2.7.4.-, 2.7.7.83, 2.7.7.23
  N-acetyl-alpha-D-galactosamine 1-phosphate + UTP + H(+) => UDP-N-acetyl-alpha-D-galactosamine + diphosphate [RHEA:34363] PMID:9765219
  N-acetyl-alpha-D-glucosamine 1-phosphate + UTP + H(+) => UDP-N-acetyl-alpha-D-glucosamine + diphosphate [RHEA:13509] PMID:9603950, PMID:9765219
  5-diphospho-1D-myo-inositol 1,2,3,4,6-pentakisphosphate + O-phospho-L-seryl-[protein] => O-diphospho-L-seryl-[protein] + 1D-myo-inositol hexakisphosphate [RHEA:64104] PMID:36603579
  Location: Cytoplasm, cytosol
  Evidence for the pathway: experimental (PMID:9603950, PMID:9765219)

Sub-pathway: alpha-D-glucosamine 6-phosphate from D-fructose 6-phosphate
Step 1 of 1: Glutamine--fructose-6-phosphate aminotransferase [isomerizing] 1, gene GFPT1, UniProt Q06210, EC 2.6.1.16
  D-fructose 6-phosphate + L-glutamine => D-glucosamine 6-phosphate + L-glutamate [RHEA:13237] PMID:32019926, PMID:35229715
  Regulation: Inhibited by UDP-GlcNAc.
  Evidence for the pathway: experimental (PMID:32019926)
Step 1 of 1: Glutamine--fructose-6-phosphate aminotransferase [isomerizing] 2, gene GFPT2, UniProt O94808, EC 2.6.1.16
  D-fructose 6-phosphate + L-glutamine => D-glucosamine 6-phosphate + L-glutamate [RHEA:13237] PMID:35229715
  Regulation: Inhibited by UDP-GlcNAc.
  Evidence for the pathway: experimental (PMID:35229715)
Step 1 of 1: Glucosamine-6-phosphate deaminase 1, gene GNPDA1, UniProt P46926, EC 3.5.99.6
  alpha-D-glucosamine 6-phosphate + H2O <=> beta-D-fructose 6-phosphate + NH4(+) [RHEA:12172] PMID:21807125, PMID:26887390
  Regulation: Allosterically activated by N-acetylglucosamine-6-phosphate (GlcNAc6P).
  Location: Cytoplasm
  Evidence for the pathway: curator inference (PMID:26887390)
Step 1 of 1: Glucosamine-6-phosphate deaminase 2, gene GNPDA2, UniProt Q8TDQ7, EC 3.5.99.6
  alpha-D-glucosamine 6-phosphate + H2O <=> beta-D-fructose 6-phosphate + NH4(+) [RHEA:12172] PMID:12616532, PMID:26887390
  Regulation: Allosterically activated by N-acetylglucosamine-6-phosphate (GlcNAc6P).
  Location: Cytoplasm
  Evidence for the pathway: curator inference (PMID:26887390)
